SMARCC2: innate immunity interactions
Curated in InnateDB. Organism: Homo sapiens.

AKT1 interacts with SMARCC2 (physical association). coimmunoprecipitation, epithelial cell, cervical cancer cell line, PMID 16568092; affinity chromatography technology, PMID 16568092
MECOM interacts with SMARCC2 (physical association). anti bait coimmunoprecipitation, epithelial cell, ovary adenocarcinoma cell line, PMID 23858473